Candidate Homo sapiens genes, from OCR of the figure and alias matching: EIF2A, ATF4, MFN1, OPA1, MSC

Caption: Scheme of the effect of pioglitazone on CKD-mediated ER stress in CKD-MSCs. CKD pathophysiological condition induces ER stress, ROS generation, and mitochondrial dysfunction, leading to reduction of cell proliferation in CKD-MSCs. However, treatment of CKD-MSCs with pioglitazone increases the activation of the PGC-1α-PrPC signal pathway, resulting in protection of mitochondrial function and cell proliferation against CKD-induced ER stress. Black arrow means cell signal pathway. Red arrow means down-regulation of protein activation or expression. Blue arrow means up-regulation of protein activation or expression.
Paper: Pioglitazone Improves the Function of Human Mesenchymal Stem Cells in Chronic Kidney Disease Patients. Yeo Min Yoon, et al. Int J Mol Sci. 2019 May;20(9):2314. PMC6540009, Figure 6
Pathway figure: Scheme of the effect of pioglitazone on CKD-mediated ER stress in CKD-MSCs
